Organism: Homo sapiens

Complexes listed under this subunit:
1. RSPO2 x2, LGR4, [this subunit] x2 [PDB; PDB:8xfs, PDB:8xfp, PDB:8y69, PDB:8xft]

Subunit: ZNRF3